alkA
Escherichia coli K-12 MG1655, RegulonDB 14.5

Location: 2146692-2147540, reverse strand
Promoter sequences: the transcription start is the capital letter

Genes in order:
1. alkA (b2068): DNA-3-methyladenine glycosylase 2

Transcription units:
- alkA, from promoter alkAp2 (sigma38), start -19 from alkA, sequence tcgcgacaaccggaatatgaaagcaaagcgcagcgtctgaataacgtttatgctgaaagcGgatgaataaggagatgcgat; activated by Ada. Weak evidence, PMID 3278898, 6094528, 10049384.
- alkA, from promoter alkAp (sigma70), start -19 from alkA, sequence tcgcgacaaccggaatatgaaagcaaagcgcagcgtctgaataacgtttatgctgaaagcGgatgaataaggagatgcgat; activated by Ada. Weak evidence, PMID 3278898, 6094528, 10049384.
